One subsystem of OptFlux repository model iSR432, a genome-scale metabolic model of an organism that the file does not name: 12 reactions.

- D-Glycerate 2-phosphate <-> H2O + Phosphoenolpyruvate in the cytosol. enolase (EC 4.2.1.11), no gene assigned.
- ADP C10H12N5O10P2 + H+ + Phosphoenolpyruvate -> ATP C10H12N5O13P3 + Pyruvate in the cytosol. pyruvatekinase (EC 2.7.1.40), no gene assigned.
- ATP C10H12N5O13P3 + Phosphate + Pyruvate -> AMP C10H12N5O7P + H+ + Phosphoenolpyruvate + Diphosphate in the cytosol. Pyruvate,phosphatedikinase. (EC 2.7.9.1), no gene assigned.
- D-Glycerate 2-phosphate <-> 3-Phospho-D-glycerate in the cytosol. phosphoglyceratemutase (EC 5.4.2.1), no gene assigned.
- 3-Phospho-D-glycerate + ATP C10H12N5O13P3 <-> 3-Phospho-D-glyceroyl phosphate + ADP C10H12N5O10P2 in the cytosol. phosphoglyceratekinase (EC 2.7.2.3), no gene assigned.
- Glyceraldehyde 3-phosphate + Nicotinamide adenine dinucleotide + Phosphate <-> 3-Phospho-D-glyceroyl phosphate + H+ + Nicotinamide adenine dinucleotide - reduced in the cytosol. glyceraldehyde-3-phosphatedehydrogenase (EC 1.2.1.12), no gene assigned.
- ATP C10H12N5O13P3 + glc-D -> ADP C10H12N5O10P2 + D-Glucose 6-phosphate + H+ in the cytosol. hexokinase(D-glucose:ATP) (EC 2.7.1.2), no gene assigned.
- D-Glucose 6-phosphate <-> D-Fructose 6-phosphate in the cytosol. glucose-6-phosphateisomerase (EC 5.3.1.9), no gene assigned.
- ATP C10H12N5O13P3 + D-Fructose 6-phosphate -> ADP C10H12N5O10P2 + D-Fructose 1,6-bisphosphate + H+ in the cytosol. phosphofructokinase (EC 2.7.1.11), no gene assigned.
- D-Fructose 1,6-bisphosphate <-> Dihydroxyacetone phosphate + Glyceraldehyde 3-phosphate in the cytosol. fructose-bisphosphatealdolase (EC 4.1.2.13), no gene assigned.
- Dihydroxyacetone phosphate <-> Glyceraldehyde 3-phosphate in the cytosol. triose-phosphateisomerase (EC 5.3.1.1), no gene assigned.
- D-Glucose 1-phosphate <-> D-Glucose 6-phosphate in the cytosol. phosphoglucomutase (EC 5.4.2.2), no gene assigned.

Subsystem: glycolysis